LRRK2 substrates involved in vesicle trafficking and synaptic transmission
LRRK2 and membrane trafficking: nexus of Parkinson’s disease. Eun-Mi Hur, et al. BMB Rep. 2019 Sep;52(9):533-539. PMC6774422, Fig. 2

LRRK2 substrates involved in vesicle trafficking and synaptic transmission. LRRK2 phosphorylates a subset of Rab GTPases that control the endolysosomal-autophagy pathway and key molecules involved in synaptic vesicle endocytosis and recycling. Proteins that are suggested as direct substrates of LRRK2 are depicted in blue.

Possible Homo sapiens genes, matched automatically to the figure's text: RAB10, RAB12, RAB35, RAB29, RAB24, SNAR-E, RAB18, NSF, RAB43
